1-(2-(3-(4-methoxyphenyl)propoxy)-4-methoxyphenylethyl)-1H-imidazole
Homo sapiens, Comparative Toxicogenomics Database, MeSH C063159

1-(2-(3-(4-methoxyphenyl)propoxy)-4-methoxyphenylethyl)-1H-imidazole results in decreased susceptibility to protein:
- INS (PMID 22031853)

Interactions in context:
- 1-(2-(3-(4-methoxyphenyl)propoxy)-4-methoxyphenylethyl)-1H-imidazole inhibits the reaction [CASR protein results in increased uptake of Calcium] (PMID 21562303)
- 1-(2-(3-(4-methoxyphenyl)propoxy)-4-methoxyphenylethyl)-1H-imidazole inhibits the reaction [Aflatoxin B1 results in increased phosphorylation of MAPK1 protein] (PMID 27818125)
- 1-(2-(3-(4-methoxyphenyl)propoxy)-4-methoxyphenylethyl)-1H-imidazole inhibits the reaction [Aflatoxin B1 results in increased phosphorylation of MAPK3 protein] (PMID 27818125)
- 1-(2-(3-(4-methoxyphenyl)propoxy)-4-methoxyphenylethyl)-1H-imidazole inhibits the reaction [fluoranthene results in increased expression of NOS3 protein] (PMID 15183461)
- 1-(2-(3-(4-methoxyphenyl)propoxy)-4-methoxyphenylethyl)-1H-imidazole inhibits the reaction [fluorene results in increased expression of NOS3 protein] (PMID 15183461)
- 1-(2-(3-(4-methoxyphenyl)propoxy)-4-methoxyphenylethyl)-1H-imidazole inhibits the reaction [naphthalene results in increased expression of NOS3 protein] (PMID 15183461)
- 1-(2-(3-(4-methoxyphenyl)propoxy)-4-methoxyphenylethyl)-1H-imidazole inhibits the reaction [[Particulate Matter co-treated with Methylene Chloride] results in increased expression of PTGS2 mRNA] (PMID 30503853)

Effects on cell and tissue processes:
- 1-(2-(3-(4-methoxyphenyl)propoxy)-4-methoxyphenylethyl)-1H-imidazole inhibits the reaction [Diosgenin affects calcium ion homeostasis], in Prostate, Cell Line, Tumor, Intracellular Space (PMID 31709706)
- 1-(2-(3-(4-methoxyphenyl)propoxy)-4-methoxyphenylethyl)-1H-imidazole inhibits the reaction [Gallic Acid affects calcium ion homeostasis], in Brain, Cell Line, Tumor (PMID 27060209)
- 1-(2-(3-(4-methoxyphenyl)propoxy)-4-methoxyphenylethyl)-1H-imidazole inhibits the reaction [pyrene results in increased calcium ion import], in Microvessels, Endothelial Cells, Cell Line, Intracellular Space (PMID 30248327)
- 1-(2-(3-(4-methoxyphenyl)propoxy)-4-methoxyphenylethyl)-1H-imidazole inhibits the reaction [Timolol results in increased calcium ion import], in Prostate, Cell Line, Tumor (PMID 30394170)
- 1-(2-(3-(4-methoxyphenyl)propoxy)-4-methoxyphenylethyl)-1H-imidazole inhibits the reaction [Amitriptyline affects cellular calcium ion homeostasis], in Bone and Bones, Cell Line, Tumor (PMID 29233021)
- 1-(2-(3-(4-methoxyphenyl)propoxy)-4-methoxyphenylethyl)-1H-imidazole inhibits the reaction [[cyfluthrin affects cellular calcium ion homeostasis] which results in increased abundance of Calcium], in Bone and Bones, Cell Line, Tumor (PMID 32314600)
- 1-(2-(3-(4-methoxyphenyl)propoxy)-4-methoxyphenylethyl)-1H-imidazole inhibits the reaction [Cytochalasin B affects cellular calcium ion homeostasis], in Breast, Cell Line, Tumor (PMID 27640744)
- 1-(2-(3-(4-methoxyphenyl)propoxy)-4-methoxyphenylethyl)-1H-imidazole inhibits the reaction [2,5-dimethylphenol results in increased positive regulation of calcium ion transport into cytosol], in PC-3 Cells (PMID 27310574)
- 1-(2-(3-(4-methoxyphenyl)propoxy)-4-methoxyphenylethyl)-1H-imidazole inhibits the reaction [[Particulate Matter co-treated with Methylene Chloride] results in increased positive regulation of cytosolic calcium ion concentration], in Microvessels, Endothelial Cells, Cell Line (PMID 30503853)
- 1-(2-(3-(4-methoxyphenyl)propoxy)-4-methoxyphenylethyl)-1H-imidazole inhibits the reaction [2,5-dimethylphenol results in increased positive regulation of release of sequestered calcium ion into cytosol], in PC-3 Cells (PMID 27310574)
